Target: CFAP300
Organism: Homo sapiens
Identifier: Q9BRQ4
Protein name: Cilia- and flagella-associated protein 300

Regulation collected from pathway and interaction resources:
- E2F4 (Transcription factor E2F4) regulates transcription of CFAP300 [HTRIdb; PMID 17531812]

Intercellular roles and location: intracellular